# mlkA

Organism: Dictyostelium discoideum
Source: Gene Ontology annotations (dictyBase)

Targets (1):
- mlkA (P25323), CAM kinase: target of myosin light chain kinase activity, direct assay, PMID 8947030

Regulator gene: DDB_G0279925, CAM kinase
